Chitin degradation in Vibrio harveyi (Beneckea harveyi)

Class: Glycan degradation

Member: N,N'-diacetylchitobiase, gene chb, UniProt P13670, EC 3.2.1.52
  Hydrolysis of terminal non-reducing N-acetyl-D-hexosamine residues in N-acetyl-beta-D-hexosaminides.
  Location: Cell outer membrane; Lipid-anchor
